carnitine monooxygenase
Rhea reaction RHEA:55368

Enzyme classification: EC 1.14.13.239, carnitine monooxygenase
Equation: (R)-carnitine + NADPH + O2 + H(+) = (3R)-3-hydroxy-4-oxobutanoate + trimethylamine + NADP(+) + H2O
Left side:
- (R)-carnitine: CHEBI:16347; formula C7H15NO3, charge 0; SMILES C[N+](C)(C)C[C@H](O)CC(=O)[O-]
- NADPH [NADPH(4−)]: CHEBI:57783; formula C21H26N7O17P3, charge -4; SMILES NC(=O)C1=CN([C@@H]2O[C@H](COP(=O)([O-])OP(=O)([O-])OC[C@H]3O[C@@H](n4cnc5c(N)ncnc54)[C@H](OP(=O)([O-])[O-])[C@@H]3O)[C@@H](O)[C@H]2O)C=CC1
- O2 [dioxygen]: CHEBI:15379; formula O2, charge 0; SMILES O=O
- H(+) [hydron]: CHEBI:15378; formula H, charge 1; SMILES [H+]
Right side:
- (3R)-3-hydroxy-4-oxobutanoate: CHEBI:138809; formula C4H5O4, charge -1; SMILES O=C[C@H](O)CC(=O)[O-]
- trimethylamine [trimethylammonium]: CHEBI:58389; formula C3H10N, charge 1; SMILES C[NH+](C)C
- NADP(+) [NADP(3−)]: CHEBI:58349; formula C21H25N7O17P3, charge -3; SMILES NC(=O)c1ccc[n+]([C@@H]2O[C@H](COP(=O)([O-])OP(=O)([O-])OC[C@H]3O[C@@H](n4cnc5c(N)ncnc54)[C@H](OP(=O)([O-])[O-])[C@@H]3O)[C@@H](O)[C@H]2O)c1
- H2O [water]: CHEBI:15377; formula H2O, charge 0; SMILES O
Reaction SMILES (left to right): C[N+](C)(C)C[C@H](O)CC(=O)[O-].NC(=O)C1=CN([C@@H]2O[C@H](COP(=O)([O-])OP(=O)([O-])OC[C@H]3O[C@@H](N4C=NC5=C4N=CN=C5N)[C@H](OP(=O)([O-])[O-])[C@@H]3O)[C@@H](O)[C@H]2O)C=CC1.O=O.[H+]>>[H]C(=O)[C@H](O)CC(=O)[O-].C[NH+](C)C.NC(=O)C1=CC=C[N+]([C@@H]2O[C@H](COP(=O)([O-])OP(=O)([O-])OC[C@H]3O[C@@H](N4C=NC5=C4N=CN=C5N)[C@H](OP(=O)([O-])[O-])[C@@H]3O)[C@@H](O)[C@H]2O)=C1.[H]O[H]
Status: approved, chemically balanced.
Cross-references: MetaCyc RXN-5921; KEGG R11911

Enzymes curated in Swiss-Prot (7 proteins, 4 organisms):
- Acinetobacter baumannii (strain ATCC 19606 / DSM 30007 / JCM 6841 / CCUG 19606 / CIP 70.34 / NBRC 109757 / NCIMB 12457 / NCTC 12156 / 81): cntA, Carnitine monooxygenase oxygenase subunit (D0C9N6; experimental; PMID:24591617); cntB, Carnitine monooxygenase reductase subunit (D0C9N8; experimental; PMID:24591617)
- Acinetobacter pittii (strain PHEA-2): yeaW, Carnitine monooxygenase oxygenase subunit (F0KFI5; experimental; PMID:8000862); yeaX, Carnitine monooxygenase reductase subunit (F0KFI7; experimental; PMID:8000862)
- Escherichia coli (strain K12): yeaW, Carnitine monooxygenase oxygenase subunit (P0ABR7; experimental; PMID:25440057); yeaX, Carnitine monooxygenase reductase subunit (P76254; experimental; PMID:25440057)
- Escherichia coli O157:H7: yeaW, Carnitine monooxygenase oxygenase subunit (P0ABR8; by sequence model)

Literature: PMID:25440057, PMID:32694223, PMID:24591617, PMID:8000862
